hcrtr2 (ZFIN:ZDB-GENE-070228-3)
GO-CAM causal activity model. Organism: Danio rerio.

Annotated activities:
- hcrtr2 acts causally upstream of or within circadian behavior [PMID 19966231]
- hcrtr2 acts causally upstream of or within regulation of circadian sleep/wake cycle, sleep [PMID 17941721]
- hcrtr2 acts causally upstream of or within melatonin metabolic process [PMID 19966231]